1,2-diacylglycerol-3-alpha-glucose alpha-1,2-galactosyltransferase
KEGG ortholog K13678
Symbol: cpoA
EC: 2.4.1.-

Reactions catalysed
UDP-alpha-D-galactose + 1,2-Diacyl-3-alpha-D-glucosyl-sn-glycerol <=> UDP + Galactosylglucosyldiacylglycerol (R10865)
UDP-D-galactose + alpha-Glc-DAG <=> UDP + GalGlc-DAG (R12903)

Pathways
Teichoic acid biosynthesis (map00552)

Functional classification
KEGG Orthology (KO) > Brite Hierarchies > Protein families: metabolism > Glycosyltransferases
Glycosyltransferases > Glycan extension > Glycolipid
Glycosyltransferase reactions [br08203.html] > Galactosyltransferase reactions

Cross-references
COG: COG0438
CAZy: GT4

References
Edman M et al. Structural features of glycosyltransferases synthesizing major bilayer and nonbilayer-prone membrane lipids in Acholeplasma laidlawii and Streptococcus pneumoniae. J Biol Chem 278:8420-8 (2003) doi:10.1074/jbc.M211492200
